Ubiquitin–Proteasome Pathway (SMP0063816, PW064821)

Organism: Homo sapiens
Category: Protein Pathway / Transport/Degradation; Cellular Response

Steps:
1. Adenosine triphosphate => Adenosine diphosphate
2. Ubiquitin-like modifier-activating enzyme 1 (E1) (Homo sapiens)_Ubiquitin Complex (Homo sapiens) (UBA1, UBC, UBB, UBD) => Ubiquitin-like modifier-activating enzyme 1 (UBA1)
3. Ubiquitin-like modifier-activating enzyme 1 (UBA1) => Adenosine monophosphate
4. Ubiquitin Complex (Homo sapiens)_Ubiquitin-conjugating enzyme E2 E1 (Homo sapiens) (UBE2E1, UBC, UBB, UBD) => Protein Substrates_Ubiquitin Complex (Homo sapiens) (UBC, UBB, UBD)
5. Protein Substrates_Ubiquitin Complex (Homo sapiens) (UBC, UBB, UBD) => Protein Substrates_Ubiquitin Complex (Homo sapiens) (UBC, UBB, UBD) (the change is not specified)
6. 26S proteasome (PSMA3, PSMA5, PSMB3, PSMD4, PSMC4, PSMA2, PSMC6, PSMA6, PSMA1, PSMC5, PSMA7, PSMB7, PSMD13, PSMB2, PSMB6, PSMB5, PSMB1, PSMC1, PSMC2, PSMC3, PSMA4, PSMB4) + Protein Substrates_Ubiquitin Complex (Homo sapiens) (UBB, UBD, UBC) => 26S proteasome (Homo sapiens)_Ubiquitin Complex (Homo sapiens)_Protein Substrates (PSMA3, PSMA5, PSMB3, PSMD4, PSMC4, PSMA2, PSMC6, PSMA6, PSMA1, PSMC5, PSMA7, PSMB7, PSMD13, PSMB2, PSMB6, PSMB5, PSMB1, PSMC1, PSMC2, PSMC3, PSMA4, PSMB4, UBB, UBD, UBC); in Cytoplasm
7. 26S proteasome (Homo sapiens)_Ubiquitin Complex (Homo sapiens)_Protein Substrates (PSMA6, PSMC3, PSMA5, PSMC2, PSMA4, PSMC1, PSMA3, PSMB7, PSMB2, PSMB1, PSMC5, PSMA7, PSMC4, PSMC6, PSMA2, PSMB6, PSMA1, PSMB5, PSMB4, PSMD4, PSMB3, PSMD13, UBC, UBB, UBD) => Ubiquitin Complex (UBC, UBB, UBD)
8. 26S proteasome (Homo sapiens)_Ubiquitin Complex (Homo sapiens)_Protein Substrates (PSMA6, PSMC3, PSMA5, PSMC2, PSMA4, PSMC1, PSMA3, PSMB7, PSMB2, PSMB1, PSMC5, PSMA7, PSMC4, PSMC6, PSMA2, PSMB6, PSMA1, PSMB5, PSMB4, PSMD4, PSMB3, PSMD13, UBC, UBB, UBD) => Peptide
9. Ubiquitin Complex (Homo sapiens)_Ubiquitin-conjugating enzyme E2 E1 (Homo sapiens) (UBE2E1, UBC, UBB, UBD) => Ubiquitin-conjugating enzyme E2 E1 (UBE2E1)

Regulation:
E3 ubiquitin-protein ligase CHIP (STUB1) (E3) activates (+) [Ubiquitin Complex:Ubiquitin-conjugating enzyme E2 E1]
[Ubiquitin-like modifier-activating enzyme 1 (E1):Ubiquitin Complex] activates (+) [Ubiquitin Complex:Ubiquitin-conjugating enzyme E2 E1]
Protein Substrates activates (+) [Ubiquitin Complex:Ubiquitin-conjugating enzyme E2 E1]
Ubiquitin Complex activates (+) [Ubiquitin-like modifier-activating enzyme 1 (E1):Ubiquitin Complex]
Ubiquitin-like modifier-activating enzyme 1 (UBA1) with ATP activates (+) Ubiquitin Complex (UBC, UBB, UBD)
Ubiquitin-conjugating enzyme E2 E1 (UBE2E1) activates (+) [Ubiquitin-like modifier-activating enzyme 1 (E1):Ubiquitin Complex]

Proteins:
Ubiquitin-like modifier-activating enzyme 1 (UBA1, P22314); Ubiquitin-conjugating enzyme E2 E1 (UBE2E1, P51965); Protein Substrates; Proteasome subunit beta type-2 (PSMB2, P49721); Proteasome subunit beta type-1 (PSMB1, P20618); Proteasome subunit alpha type-7 (PSMA7, O14818); Proteasome subunit alpha type-6 (PSMA6, P60900); Proteasome subunit alpha type-5 (PSMA5, P28066); Proteasome subunit alpha type-4 (PSMA4, P25789); Proteasome subunit alpha type-3 (PSMA3, P25788); Proteasome subunit alpha type-2 (PSMA2, P25787); Proteasome subunit alpha type-1 (PSMA1, P25786); 26S protease regulatory subunit 8 (PSMC5, P62195); 26S protease regulatory subunit 6B (PSMC4, P43686); 26S protease regulatory subunit 6A (PSMC3, P17980); 26S protease regulatory subunit 7 (PSMC2, P35998); 26S protease regulatory subunit 4 (PSMC1, P62191); Proteasome subunit beta type-7 (PSMB7, Q99436); Proteasome subunit beta type-6 (PSMB6, P28072); Proteasome subunit beta type-5 (PSMB5, P28074); Proteasome subunit beta type-4 (PSMB4, P28070); Proteasome subunit beta type-3 (PSMB3, P49720); Peptide; 26S proteasome non-ATPase regulatory subunit 4 (PSMD4, P55036); 26S proteasome non-ATPase regulatory subunit 13 (PSMD13, Q9UNM6); 26S protease regulatory subunit 10B (PSMC6, P62333); Ubiquitin D (UBD, O15205); Polyubiquitin-B (UBB, P0CG47); E3 ubiquitin-protein ligase CHIP (STUB1, Q9UNE7); Polyubiquitin-C (UBC, P0CG48)

Metabolites:
Adenosine diphosphate; Adenosine monophosphate; Adenosine triphosphate

Description:
The ubiquitin-proteasome pathway is the pathway in which molecules, specifically proteins, are broken down into smaller molecules in the cytosol or in the nucleus.This pathway subsequently has effects in many other pathways and processes. This pathway uses 2 distinct steps. The first step is that the protein being broken down is tagged by multiple ubiquitin units attaching to the protein. The second step is that the protein that has been tagged degrades as it is catalyzed by the 26S proteasome. This pathway is important for DNA repair, regulating the amount of proteins, and the creation of antigen-peptide.

References:
PMID 16738015, PMID 1606621, PMID 1986373, PMID 1871145, PMID 21762696, PMID 3029682, PMID 14745543, PMID 9368598, PMID 10200259, PMID 14574404, PMID 2988935, PMID 9644242, PMID 8576257